Regulon: NrdR regulon
Species: Bordetella avium 197N
Database: RegPrecise 3
Biological process: Deoxyribonucleotide biosynthesis
Effector: Deoxyribonucleotides
Regulator family: NrdR
Regulator locus tag: BAV2960
Regulog: NrdR - Alcaligenaceae
Regulator type: Transcription factor
Regulation mode: repressor
Size: 2 genes in 1 operons
Method: comparative genomics reconstruction; positions are relative to the first gene's start codon

Regulated operons:
- nrdA-nrdB. Sites: TCACTAGAATTAGTGC at -185 (score 5.5); ACACTATATATTGTGT at -154 (score 5.5). Genes: nrdA (BAV2982): Ribonucleotide reductase of class Ia (aerobic), alpha subunit (EC 1.17.4.1); nrdB (BAV2983): Ribonucleotide reductase of class Ia (aerobic), beta subunit (EC 1.17.4.1).
